Reaction: 2-oxoglutarate + (2S)-liquiritigenin + O2 = CO2 + succinate + 4',7-dihydroxyflavone + H2O
Mass and charge balanced.
Compounds:
- 2-oxoglutarate (MNXM1368744; chebi:16810), C5H4O5, charge -2, SMILES O=C([O-])CCC(=O)C(=O)[O-]
- (2S)-liquiritigenin (MNXM1370925; chebi:28777), C15H12O4, charge 0, SMILES O=C1C[C@@H](C2=CC=C(O)C=C2)OC2=C1C=CC(O)=C2
- O2 (MNXM735438; chebi:15379), O2, charge 0, SMILES O=O
- CO2 (MNXM13; chebi:16526), CO2, charge 0, SMILES O=C=O
- succinate (MNXM25; chebi:30031), C4H4O4, charge -2, SMILES O=C([O-])CCC(=O)[O-]
- 4',7-dihydroxyflavone (MNXM6132; chebi:29503), C15H10O4, charge 0, SMILES O=C1C=C(C2=CC=C(O)C=C2)OC2=C1C=CC(O)=C2
- H2O (WATER; mnx:WATER), H2O, charge 0, SMILES [H]O[H]

The same reaction in each source database:
- KEGG: Liquiritigenin + 2-Oxoglutarate + Oxygen <=> 7,4'-Dihydroxyflavone + Succinate + CO2 + H2O

Names: flavanone,2-oxoglutarate:oxygen oxidoreductase (dehydrating); flavone synthase I
EC numbers: 1.14.20.5 (flavone synthase I)
Source identifiers: KEGG R07712
MetaNetX MNXR150047
